MNXR105523: Amino Acid-Polyamine-Organocation (APC)

Reaction: L-alanine (MNXM1105732) [side 1] + L-proline (MNXM114) [side 2] = L-alanine (MNXM1105732) [side 2] + L-proline (MNXM114) [side 1]
Mass and charge balanced. Transport between compartments.
Compounds:
- L-alanine (MNXM1105732; chebi:57972), C3H7NO2, charge 0, SMILES C[C@H]([NH3+])C(=O)[O-]
- L-proline (MNXM114; chebi:60039), C5H9NO2, charge 0, SMILES O=C([O-])[C@@H]1CCC[NH2+]1
EC numbers: 2.A.3.8.1

The same reaction in each source database:
- BiGG r1566 (Amino Acid-Polyamine-Organocation (APC)): L-Alanine [cytosol] + L-Proline [extracellular] = L-Proline [cytosol] + L-Alanine [extracellular]
- VMH r1566: L-alanine [extracellular] + L-proline [cytosol] => L-alanine [cytosol] + L-proline [extracellular]
